Category: cytoplasmic side
Organism: Homo sapiens
Source: Membranome, side

Members (615):
- A3GALT2, A4GALT, A4GNT, AADAC, AADACL4, ABHD1, ABHD12, ABHD13, ABHD14A, ABHD2, ABHD3, ABHD6, ABO, ACBD5, ALDH3A2, ANPEP, AOC2, AOC3, APMAP, ASAH2, ASGR1, ASGR2, ASPH, ASPHD1, ASPRV1, ATF6, ATF6B, ATP1B1, ATP1B2, ATP1B3, ATP4B, B3GALNT1, B3GALNT2, B3GALT1, B3GALT2, B3GALT4, B3GALT5, B3GALT6, B3GALT9, B3GAT1, B3GAT2, B3GAT3, B3GLCT, B3GNT2, B3GNT3, B3GNT4, B3GNT5, B3GNT6, B3GNT7, B3GNT8
- B3GNT9, B4GALNT1, B4GALNT2, B4GALNT3, B4GALNT4, B4GALT1, B4GALT2, B4GALT3, B4GALT4, B4GALT5, B4GALT6, B4GALT7, B4GAT1, BAK1, BAX, BCL2, BCL2L1, BCL2L10, BCL2L13, BCL2L2, BET1, BET1L, BIK, BNIP1, BNIP3, BNIP3L, BPNT2, BRICD5, BST2, BTNL2, C1GALT1, C1GALT1C1, C3orf33, C6orf89, CABP7, CALN1, CALY, CANT1, CCDC136, CCPG1, CD207, CD209, CD38, CD40LG, CD69, CD70, CD72, CD74, CDC14C, CDKAL1
- CEMIP2, CEND1, CHPF, CHPF2, CHST1, CHST10, CHST11, CHST12, CHST13, CHST14, CHST15, CHST2, CHST3, CHST4, CHST5, CHST6, CHST7, CHST8, CHST9, CHSY1, CHSY3, CKAP4, CLEC10A, CLEC12A, CLEC12B, CLEC17A, CLEC1A, CLEC1B, CLEC2A, CLEC2B, CLEC2D, CLEC2L, CLEC4A, CLEC4C, CLEC4D, CLEC4E, CLEC4F, CLEC4G, CLEC4M, CLEC5A, CLEC6A, CLEC7A, CLEC9A, CLECL1P, CLIC3, CLIC4, CLIC5, CLIC6, CLMN, CLN5
- CNMD, CNST, COL13A1, COL17A1, COL23A1, COL25A1, COLEC12, COMT, COMTD1, CORIN, CREB3, CREB3L1, CREB3L2, CREB3L3, CREB3L4, CSGALNACT1, CSGALNACT2, CT83, CUX1, CYB5A, CYB5B, DBH, DHRS7B, DIO1, DIO2, DIO3, DIPK1A, DIPK1B, DIPK1C, DMPK, DNAJB12, DNAJB14, DNAJC16, DNAJC18, DNAJC4, DPP10, DPP4, DPP6, DYNAP, DYSF, ECE1, ECE2, ECEL1, EDA, EDEM1, EEF1AKMT4, EEF1AKMT4-ECE2, EFCAB14, ENPEP, ENPP1
- ENPP3, ENTPD6, EPB41L3, EPHX4, ERAP1, ERLIN1, ERLIN2, EXT1, EXT2, EXTL1, EXTL2, EXTL3, FAM20B, FAM234A, FAP, FAR1, FAR2, FASLG, FCER2, FDFT1, FER1L5, FER1L6, FIBCD1, FICD, FIS1, FKBP8, FKRP, FKTN, FMO1, FMO2, FMO3, FMO4, FMO5, FMO6P, FOLH1, FRMD3, FRMD5, FUT1, FUT10, FUT11, FUT2, FUT3, FUT4, FUT5, FUT6, FUT7, FUT8, FUT9, GAL3ST1, GAL3ST2
- GAL3ST3, GAL3ST4, GALNT1, GALNT10, GALNT11, GALNT12, GALNT13, GALNT14, GALNT15, GALNT16, GALNT17, GALNT18, GALNT2, GALNT3, GALNT4, GALNT5, GALNT6, GALNT7, GALNT8, GALNT9, GALNTL5, GALNTL6, GASK1B, GBGT1, GCNT1, GCNT2, GCNT3, GCNT4, GCNT7, GDPD3, GGT1, GGT2P, GGT3P, GGT5, GGT6, GGT7, GGTA1, GIMAP1, GIMAP4, GIMAP5, GLCE, GLDN, GLT8D1, GLT8D2, GOLGA5, GOLGB1, GOLIM4, GOLM1, GOLM2, GOSR1
- GOSR2, GPX8, GRAMD1A, GRAMD1B, GRAMD1C, GRAMD2A, GXYLT1, GXYLT2, HMOX1, HMOX2, HPN, HRK, HS2ST1, HS3ST2, HS3ST3A1, HS3ST3B1, HS3ST4, HS3ST5, HS3ST6, HS6ST1, HS6ST2, HS6ST3, HSD11B1, HSD17B12, HSD17B2, HSD17B3, IER3, IKBIP, ILVBL, IRAG1, IRAG2, ITM2A, ITM2B, ITM2C, JPH1, JPH2, JPH3, JPH4, KASH5, KEL, KLRB1, KLRC1, KLRC2, KLRC3, KLRC4, KLRD1, KLRF1, KLRF2, KLRG1, KLRG2
- KLRK1, KMO, KTN1, LARGE1, LARGE2, LDLRAD1, LFNG, LNPEP, LRAT, LRRC59, LTB, LVRN, MAN1A1, MAN1A2, MAN1B1, MAN1C1, MAN2A1, MAN2A2, MANEA, MANEAL, MAOA, MAOB, MARCO, MAVS, MCEMP1, MCL1, MEST, MFF, MFNG, MFRP, MGAM, MGARP, MGAT1, MGAT2, MGAT3, MGAT4A, MGAT4B, MGAT4C, MGAT4D, MGAT5, MGAT5B, MINAR1, MINAR2, MME, MMEL1, MMP23B, MOGS, MOSPD2, MRAP, MRAP2
- MRLN, MSR1, MTARC1, MYOF, MYRF, NAALAD2, NAALADL1, NAALADL2, NCEH1, NDST1, NDST2, NDST3, NDST4, NFE2L1, NPHS2, NPTXR, NSG1, NSG2, NXPE2, OGFOD3, OLR1, OSBPL5, OSBPL8, OTOF, OTULINL, P4HTM, PARP16, PEX26, PGAM5, PHEX, PLAAT2, PLAAT3, PLAAT4, PLD3, PLD4, PLD5, PLN, PLSCR1, PLSCR2, PLSCR3, PLSCR4, PLSCR5, PLVAP, PNLDC1, POMGNT1, POMGNT2, POMK, PPP1R3A, PPP1R3F, PREB
- PSENEN, PTPN1, PTPN2, PXYLP1, RDH16, RDH5, RFNG, RGS9BP, RGSL1, RHOT1, RHOT2, RNF144A, RNF144B, RNF180, RNF183, RNF185, RTP1, RTP2, RTP3, RTP4, RTP5, RXYLT1, SCARA3, SCARA5, SDR16C5, SDR42E1, SDR42E2, SEC22B, SEC61B, SEC61G, SERAC1, SERP1, SERP2, SGCB, SGCD, SGCG, SGCZ, SI, SLC3A1, SLC3A2, SLMAP, SLN, SMIM1, SMIM23, SNPH, SPACA3, SPCS3, SPRING1, ST14, ST3GAL1
- ST3GAL2, ST3GAL3, ST3GAL4, ST3GAL5, ST3GAL6, ST6GAL1, ST6GAL2, ST6GALNAC1, ST6GALNAC2, ST6GALNAC3, ST6GALNAC4, ST6GALNAC5, ST6GALNAC6, ST8SIA1, ST8SIA2, ST8SIA3, ST8SIA4, ST8SIA5, ST8SIA6, STOM, STX10, STX12, STX16, STX18, STX1A, STX1B, STX2, STX3, STX4, STX5, STX6, STX7, STX8, SYBU, SYNE1, SYNE2, SYNE3, SYNE4, SYNJ2BP, TBC1D20, TENM1, TENM2, TENM3, TENM4, TFR2, TFRC, TMEM106A, TMEM106B, TMEM106C, TMEM30CP
- TMEM98, TMPRSS11A, TMPRSS11B, TMPRSS11D, TMPRSS11E, TMPRSS11F, TMPRSS13, TMPRSS15, TMPRSS2, TMPRSS3, TMPRSS4, TMPRSS5, TMPRSS6, TMPRSS7, TMPRSS9, TNF, TNFSF10, TNFSF11, TNFSF12, TNFSF13B, TNFSF14, TNFSF15, TNFSF18, TNFSF4, TNFSF8, TNFSF9, TNMD, TOMM22, TOMM5, TOMM7, TOMT, TOR1AIP2, TPST1, TPST2, TRAF3IP3, TRDN, TRHDE, TRIM13, TRIM59, TXNDC11, UBE2J1, UBE2J2, USE1, USP19, UST, UXS1, VAMP1, VAMP2, VAMP3, VAMP4
- VAMP5, VAMP7, VAMP8, VAPA, VAPB, VRK2, VTI1A, VTI1B, WSCD1, WSCD2, XBP1, XXYLT1, XYLT1, XYLT2, ZFPL1